1-deoxy-D-xylulose 5-phosphate biosynthesis in Salmonella arizonae (strain ATCC BAA-731 / CDC346-86 / RSK2980)

Class: Metabolic intermediate biosynthesis

Sub-pathway: 1-deoxy-D-xylulose 5-phosphate from D-glyceraldehyde 3-phosphate and pyruvate
Step 1 of 1: 1-deoxy-D-xylulose-5-phosphate synthase, gene dxs (SARI_02505), UniProt A9MM42, EC 2.2.1.7
  D-glyceraldehyde 3-phosphate + pyruvate + H(+) = 1-deoxy-D-xylulose 5-phosphate + CO2 [RHEA:12605]
  Cofactors: Mg(2+), thiamine diphosphate
  Evidence for the pathway: by sequence model
